Text mining of the figure suggests these Homo sapiens genes: ABL2, ABI2, CYFIP1, DOCK4, IRS2, SHB, CTTN, DDR2, UBB, STAM, NEDD4, USP15
Text mining of the figure suggests these Mus musculus genes: Abl2, Abi2, ras, Cyfip1, Dock4, Irs2, Shb, Cttn, Ddr2, Ubb, Rab7, Stam, Nedd4, Usp15

Caption: Proposed EphB2 signaling network. The proposed pathway reflects SILAC data, PathwayAssist™ data, and interactions and protein functions found in the primary literature. Proteins in white ovals indicate previously established EphB2 interactions. Arrows indicate positive regulation or activation and blunt ended lines indicate inhibition. Proteins in boxes (Rac, Ras, and Erk) indicate known effectors not found in our experiments.
Paper: Quantitative Phosphotyrosine Proteomics of EphB2 Signaling by Stable Isotope Labeling with Amino Acids in Cell Culture (SILAC). Guoan Zhang, et al. J Proteome Res. ;5(3):581-588. PMC2542903, F6
Pathway figure: Proposed EphB2 signaling network
